# araBAD

Organism: Escherichia coli K-12 MG1655
Source: RegulonDB 14.5
Location: 65855-70048, reverse strand
Promoter sequences: the transcription start is the capital letter

Genes in order:
1. araB (b0063): ribulokinase
2. araA (b0062): L-arabinose isomerase
3. araD (b0061): L-ribulose-5-phosphate 4-epimerase AraD

Transcription units:
- araB, araA, araD, from promoter araBp (sigma70), start -27 from araB, sequence ccataagattagcggatcctacctgacgctttttatcgcaactctctactgtttctccatAcccgtttttttggatggagt; activated by AraC-α-L-arabinopyranose, CRP-cyclic-AMP; repressed by AraC-α-L-arabinopyranose, AraC; ends at a mapped terminator. Unrated evidence, PMID 1744033, 2997582.
